# probable major facilitator superfamily (MFS) transporter probable MFS transporter (PA4343)

Organism: Pseudomonas aeruginosa PAO1
Location: Cytoplasmic Membrane
General function: transmembrane transport, transport
Specific function: transmembrane transporter activity, transporter activity